MMR1 (SGD:S000004180)
GO-CAM causal activity model. Organism: Saccharomyces cerevisiae S288C.

Annotated activities:
- MMR1 acts in mitochondrion inheritance [genetic interaction: PMID 18245340]
Other statements:
- MMR1 (located in cellular bud neck) [direct assay: PMID 13679573]
- MMR1 (located in cellular bud) [direct assay: PMID 13679573]
- MMR1 (located in incipient cellular bud site) [direct assay: PMID 13679573]
- MMR1 (located in mitochondrial outer membrane) [direct assay: PMID 15201867]
- MMR1 (located in mitochondrion) [high throughput direct assay: PMID 16823961]